GLVs content in ripening berries overlayed with the LOX-HPL pathway
Green Leaf Volatile Profiling Reveals Ripening-Stage- and Tissue-Specific Patterns in Rosaceae Berries. Dylan Nunnally-Martínez, et al. Plants (Basel). 2026 Jun;15(11). PMC13258824, F1

GLVs content in ripening berries overlayed with the LOX-HPL pathway. Mean GLV normalized abundances (μg kg−1 relative to 3-hexanone) from unripe, half-ripe, and ripe developmental stages of fruit from various lines of woodland strawberry (F. vesca, 1 = Reine de Vallées), commercial strawberry (F. × ananassa, 2.1 = Dover, 2.2 = Starlette, 2.3 = Tudla), blackberry (Rubus sp., 3.1 = RM-167, 3.2 = RM-215, 3.3 = RM-276), and raspberry (R. idaeus, 4.1 = RF-055, 4.2 = RF-060, 4.3 = RF-076). Dashed line arrows represent non-canonical GLV whose biosynthesis has not been fully elucidated. Values represent the mean of n = 3 technical replicates of a single pooled sample
